References for The Glycoside-Pentoside-Hexuronide (GPH):Cation Symporter Family (TC 2.A.2)

Carpaneto, A., D. Geiger, E. Bamberg, N. Sauer, J. Fromm, and R. Hedrich. (2005). Phloem-localized, proton-coupled sucrose carrier ZmSUT1 mediates sucrose efflux under the control of the sucrose gradient and the proton motive force. J. Biol. Chem. 280: 21437-21443.
Chaillou, S., P.W. Postma, and P.H. Pouwels. (1998). Functional expression in Lactobacillus plantarum of xylP encoding the isoprimeverose transporter of Lactobacillus pentosus. J. Bacteriol. 180: 4011-4014.
Grossiord, B.P., E.J. Luesink, E.E. Vaughan, A. Arnaud, and W.M. de Vos. (2003). Characterization, expression, and mutation of the Lactococcus lactis galPMKTE genes, involved in galactose utilization via the Leloir pathway. J. Bacteriol. 185: 870-878.
Heuberger, E.H., E. Smits, and B. Poolman. (2001). Xyloside transport by XylP, a member of the galactoside-pentoside-hexuronide family. J. Biol. Chem. 276: 34465-34472.
Hugouvieux-Cotte-Pattat, N. and S. Reverchon. (2001). Two transporters, TogT and TogMNAB, are responsible for oligogalacturonide uptake in Erwinia chrysanthemi 3937. Molec. Microbiol. 41: 1125-1132.
Laikova, O.N., A.A. Mironov, and M.S. Gelfand. (2001). Computational analysis of the transcriptional regulation of pentose utilization systems in the gamma subdivision of Proteobacteria. FEMS Microbiol. Lett. 205: 315-322.
Liang, W.-J., K.J. Wilson, H. Xie, J. Knol, S. Suzuki, N.G. Rutherford, P.J.F. Henderson, and R.A. Jefferson. (2005). The gusBC genes of Escherichia coli encode a glucuronide transport system. J. Bacteriol. 187: 2377-2385.
Lohmiller, S., K. Hantke, S.I. Patzer, and V. Braun. (2008). TonB-dependent maltose transport by Caulobacter crescentus. Microbiology 154: 1748-1754.
Meyer S., M. Melzer, E. Truernit, C. Hümmer, R. Besenbeck, R. Stadler, N. Sauer. (2000). AtSUC3, a gene encoding a new Arabidopsis sucrose transporter, is expressed in cells adjacent to the vascular tissue and in a carpel cell layer. Plant J. 24: 869-882
Naderi, S. and M.H. Saier, Jr. (1996). Plant sucrose:H+ symporters are homologous to the melibiose permease of Escherichia coli. Molec. Microbiol. 22: 389-391.
Poolman, B., J. Knol, C. van der Does, P.J.F. Henderson, W.-J. Liang, G. Leblanc, T. Pourcher, and I. Mus-Veteau. (1996). Cation and sugar selectivity determinants in a novel family of transport proteins. Molec. Microbiol. 19: 911-922.
Reinders, A. and J.M. Ward. (2001). Functional characteristic of the α-glucoside transporter Sut1p from Schizosaccharomyces pombe, the first fungal homologue of plant sucrose transporters. Molec. Microbiol. 39: 445-454.
Reizer, J., A. Reizer, and M.H. Saier, Jr. (1994). A functional superfamily of sodium/solute symporters. Biochim. Biophys. Acta 1197: 133-166.
Shimokawa, N., J. Okada, K. Haglund, I. Dikic, N. Koibuchi, and M. Miura. (2002). Past-A, a novel proton-associated sugar transporter, regulates glucose homeostasis in the brain. J. Neurosci. 22: 9160-9165.
Stadler R., E. Truernit, M. Gahrtz, N. Sauer. (1999). The AtSUC1 sucrose carrier may represent the osmotic driving force for anther dehiscence and pollen tube growth in Arabidopsis. Plant J. 19: 269-278.
Veenhoff, L.M., Heuberger, E.H.M.L., and B. Poolman. (2001). The lactose transport protein is a cooperative dimer with two sugar translocation pathways. EMBO J. 20: 3056-3062.
Yousef, M.S. and L. Guan. (2009). A 3D structure model of the melibiose permease of Escherichia coli represents a distinctive fold for Na+ symporters. Proc. Natl. Acad. Sci. USA 106: 15291-15296.